EC 3.1.26.2: ribonuclease alpha (BRENDA)
Reaction: Endonucleolytic cleavage to a 5'-phosphomonoester
Class: Hydrolases > Acting on ester bonds > Endoribonucleases producing 5'-phosphomonoesters
Synonyms: 2'-O-methyl RNase

Protein:
- Synechococcus elongatus PCC 7942 = FACHB-805 [Norton 1967]

Substrates and products:
- no hydrolysis of: deoxyribonucleic acid, normal yeast RNA; Synechococcus elongatus PCC 7942 = FACHB-805 [Norton 1967]
- RNA, methylated in the 2'-hydroxy position of ribose + H2O -> ? (chemically 2'-O-methylated yeast RNA; product: the products are terminated in 5'-phosphates); Synechococcus elongatus PCC 7942 = FACHB-805 [Norton 1967]
- RNA, methylated in the 2'-hydroxy position of ribose + H2O -> ? (naturally occuring 2'-O-methyl RNA isolated from rhapidosomes; product: the products are terminated in 5'-phosphates); Synechococcus elongatus PCC 7942 = FACHB-805 [Norton 1967]

Inhibitors (-):
- 1 mM Hg2+ has no effect; Synechococcus elongatus PCC 7942 = FACHB-805 [Norton 1967]
- Cu2+ (1 mM); Synechococcus elongatus PCC 7942 = FACHB-805 [Norton 1967]
- Ni2+ (1 mM); Synechococcus elongatus PCC 7942 = FACHB-805 [Norton 1967]
- Pb2+ (1 mM); Synechococcus elongatus PCC 7942 = FACHB-805 [Norton 1967]
- Zn2+ (1 mM); Synechococcus elongatus PCC 7942 = FACHB-805 [Norton 1967]

pH optimum:
- 7.5; Synechococcus elongatus PCC 7942 = FACHB-805 [Norton 1967]

pH range:
- 4-7.5 (pH 4.0: considerable activity at, pH 7.5: optimum); Synechococcus elongatus PCC 7942 = FACHB-805 [Norton 1967]

Thermal stability:
- 55 °C (5 min, retains almost two-thirds of its initial activity); Synechococcus elongatus PCC 7942 = FACHB-805 [Norton 1967]
- 95 °C (5 min, complete inactivation); Synechococcus elongatus PCC 7942 = FACHB-805 [Norton 1967]

Names used:
- 2'-O-methyl RNase; Synechococcus elongatus PCC 7942 = FACHB-805 [Norton 1967]

References:
[Norton 1967] Norton, J.; Roth, J.S. A ribonuclease specific for 2'-methylated ribonucleic acid (1967), J. Biol. Chem., 242, 2029-2034.